Organism: Geobacter sp. (strain M21)

Sub-pathway: sn-glycerol 3-phosphate from glycerol
Step 1 of 1: Glycerol kinase, gene glpK (GM21_0870), UniProt C6E1L8, EC 2.7.1.30
  glycerol + ATP = sn-glycerol 3-phosphate + ADP + H(+) [RHEA:21644]
  Regulation: Inhibited by fructose 1,6-bisphosphate (FBP).
  Evidence for the pathway: by sequence model

Pathway: glycerol degradation via glycerol kinase pathway (polyol metabolism) in Geobacter sp. (strain M21).
